Organism: Pseudomonas aeruginosa PAO1
General function: Involved in ATP binding
Specific function: Catalyzes the phosphorylation of the position 2 hydroxy group of 4-diphosphocytidyl-2C-methyl-D-erythritol. Phosphorylates isopentenyl phosphate at low rates. Also acts on isopentenol, and, much less efficiently, dimethylallyl alcohol. Dimethylallyl monophosphate does not serve as a substrate

## Reactions
4-(cytidine 5'-diphospho)-2-C-methyl-D-erythritol + Adenosine triphosphate + 4-(Cytidine 5'-diphospho)-2-C-methyl-D-erythritol => Adenosine diphosphate + Hydrogen ion + 2-phospho-4-(cytidine 5'-diphospho)-2-C-methyl-D-erythritol + ADP + 2-Phospho-4-(cytidine 5'-diphospho)-2-C-methyl-D-erythritol

## Metabolites
2-Phospho-4-(cytidine 5'-diphospho)-2-C-methyl-D-erythritol; 4-(Cytidine 5'-diphospho)-2-C-methyl-D-erythritol; Adenosine triphosphate; ADP; Hydrogen ion

## Gene Ontology
Function: 4-(cytidine 5'-diphospho)-2-C-methyl-D-erythritol kinase activity; adenyl nucleotide binding; adenyl ribonucleotide binding; ATP binding; binding; catalytic activity; kinase activity; nucleoside binding; purine nucleoside binding; transferase activity; transferase activity, transferring phosphorus-containing groups
Process: cellular lipid metabolic process; cellular metabolic process; isoprenoid metabolic process; lipid metabolic process; metabolic process; phosphate metabolic process; phosphorus metabolic process; phosphorylation; primary metabolic process; terpenoid biosynthetic process; terpenoid metabolic process

Protein: 4-diphosphocytidyl-2-C-methyl-D-erythritol kinase (ispE, PA4669); also called CMK, 4-(cytidine-5'-diphospho)-2-C-methyl-D-erythritol kinase